ULK4 (Homo sapiens): relations recorded in HumanCyc
The pairs below are inferred automatically from reactions and complexes. Any citations are for those, not for the pair itself.

ULK4 catalyses a step that follows the step catalysed by OGA [PMID 11788610].